# BICRAL
Organism: Homo sapiens
Identifier: Q6AI39
Protein name: BRD4-interacting chromatin-remodeling complex-associated protein-like

Regulation collected from pathway and interaction resources:
- Signalling regulators without a cited paper, each acts on BICRAL: ATM [SPIKE]
- AR (Androgen receptor) regulates transcription of BICRAL [HTRIdb; PMID 20610535]
- FOXP3 (Forkhead box protein P3) regulates transcription of BICRAL [HTRIdb; PMID 20554955]
- Binding partners, no direction known: NFYC [SPIKE; PMID 20936779]

Intercellular roles and location: intracellular